Protein: Kcnk18 (potassium channel, subfamily K, member 18)
Species: Mus musculus
Database: PhosphoSitePlus regulatory sites
Protein type: Channel, ligand-gated; Channel, potassium; Membrane protein, integral; Membrane protein, multi-pass
UniProt: Q6VV64

Modified sites with a known effect (4):
- S264 phosphorylation: RPVERSNsCPELVLG | function: activity, induced; molecular association, regulation; protein conformation; activity, inhibited | protein binding: 14-3-3 beta (induced); 14-3-3 gamma (induced); 14-3-3 eta (induced) | PMID 14981085; 18397886; 20215114; 22145024; 29763475; 32641496
- S274 phosphorylation: ELVLGRLsCSILSNL | function: activity, inhibited | note: K+ channel activity inhibited | PMID 20215114; 22145024
- S276 phosphorylation: VLGRLSCsILSNLDE | function: activity, induced; protein conformation; activity, inhibited | PMID 14981085; 20215114; 22145024; 29763475; 32641496
- S279 phosphorylation: RLSCSILsNLDEVGQ | function: activity, inhibited | note: K+ channel activity inhibited | PMID 20215114; 22145024
